Pathway figure: Pie chart illustrating the mechanisms of PPARA involvement in nervous system diseases
Paper: Role of peroxisome proliferator-activated receptor alpha in neurodegenerative diseases and other neurological disorders: Clinical application prospects. Zijun Wu, et al. Neural Regen Res. 2026 Apr;21(4). PMC12407531, F2
Possible Homo sapiens genes, matched automatically to the figure's text: APP, SUCLA2, GDNF, PPARA, PPARD, PPARG, NELFCD, MBP, MBL2, PRG2

Caption: Pie chart illustrating the mechanisms of PPARα involvement in nervous system diseases.PPARα enhances Aβ phagocytosis through the autophagy-lysosome pathway in Alzheimer’s disease. In Parkinson’s disease, PPARα stimulates astrocytes to secrete GDNF, which aids in the repair of dopamine neurons. In multiple sclerosis, PPARα facilitates the transformation of Th1 cells into Th2 cells. PPARα promotes the apoptosis of glioblastoma cells. Created with the Figdraw 2.0 (license code: WIORP22422). GDNF: Glial cell-derived neurotrophic factor; MBP: myelin basic protein; PPARα: peroxisome proliferator-activated receptor alpha; Th1: T helper 1 cells; Th2: T helper 2 cells
